Possible Homo sapiens genes, matched automatically to the figure's text: SOD3, PRX, SOD2, G6PD, ME1, MTHFD1, PGD, SOD1, CAT, IDH1

Caption: The major source of cellular ROS is the mitochondria. Leakage through the electron transport chain releases mitochondrial superoxides (O2−), which can be converted by mitochondrial superoxide dismutase (SOD2) into hydrogen peroxide (H2O2). Likewise, activity of oxidases such as NADPH oxidases (NOXs) at membranes, cytochrome p450 at the endoplasmic reticulum, lipoxygenases, cyclooxygenase and xanthine oxidase, can all lead to the production of O2, which can be converted by cytoplasmic SOD1 into H2O2. SOD3 mediates a similar reaction in the extracellular space. H2O2 can further undergo a Fenton chemical reaction to yield hydroxyl radicals (OH•). Peroxiredoxin (PRX), glutathione peroxidase (GPX) and catalase (CAT) enzymatically mediate reduction of H2O2 into water (H2O). A number of metabolic enzymes generate reducing equivalents of nicotinamide adenine dinucleotide phosphate (NADPH) as a byproduct, thus contributing to the maintenance of redox homeostasis. Examples of these include Glucose-6-phosphate Dehydrogenase (G6PD) and 6-Phosphogluconate Dehydrogenase (PGD) of the Pentose phosphate pathway, Methylenetetrahydrofolate Dehydrogenase (MTHFD1), Isocitrate Dehydrogenase (cytoplasmic IDH1 and mitochondrial IDH2) and Malic Enzyme (cytoplasmic ME1 and mitochondrial ME2/3). Biosynthesis of reduced glutathione (GSH) is mediated through Glutamate-cysteine Ligase (GCL) while Glutathione Reductase (GR) catalyzes the reduction of glutathione disulfide (GSSG) back to the sulfhydryl form GSH. GSSG can be exported out of the cell through multidrug resistant proteins to maintain intracellular redox homeostasis. The oxidized dimer of cysteine, cystine, is a substrate for the cystine-glutamate antiporter (system xc–). This transport system increases the concentration of cystine inside the cell, which is quickly reduced to cysteine. Extracellular GSH can be hydrolyzed by Gamma-glutamyl Transferase (GGT) to yield products that are imported into cells as individual amino acids or as dipeptides. This salvage pathway represents a means by which GSH can be produced independently of GCL over the short term. Dotted lines denote H2O2 diffusion.
Paper: ROS in Cancer: The Burning Question. Iok In Christine Chio, et al. Trends Mol Med. ;23(5):411-429. PMC5462452, F1
Pathway figure: ROS in Cancer: The Burning Question
